PACS1 (phosphofurin acidic cluster sorting protein 1)
Signalling relations curated in SPIKE. Organism: Homo sapiens.

- Upstream: MYC inhibits (-) PACS1 by transcription regulation. MYC putative target genes [Zeller 2006, PMID 17093053]
- Upstream: ATM regulates (effect not stated) PACS1 by phosphorylation [Matsuoka 2007, PMID 17525332]
- Interacts with: GGA3 (IP) [PMID 16977309]; AP1G1 [PMID 16977309]; CSNK2B (Y2H) [PMID 16977309]; IGF2R [PMID 16977309]; CSNK2A1 (IP) [PMID 16977309]